# HNF4A (hepatocyte nuclear factor 4 alpha) (part 1 of 2)

Organism: Homo sapiens
Source: OmniPath curated transcription factor targets

Targets, with the resources that list them (597):
- ABAT: DoRothEA, ENCODE-proximal, HOCOMOCO, JASPAR, PAZAR
- ABCC3: DoRothEA, ENCODE-proximal, PAZAR, ReMap
- ABCC6: CollecTRI, DoRothEA, ExTRI, GEREDB, NTNU.Curated, PAZAR, TRRUST; PMID 16997394, 20463007
- ABCD3: DoRothEA, ENCODE-proximal, PAZAR
- ABCG5: CollecTRI, DoRothEA, PAZAR, SIGNOR, TRRUST; PMID 21123766
- ABCG8: CollecTRI, DoRothEA, ExTRI, PAZAR, SIGNOR, TRRUST; PMID 17403900, 21123766
- ACADM: CollecTRI, DoRothEA, ExTRI, GEREDB, PAZAR; PMID 8314750
- ACAP3: DoRothEA, PAZAR; PMID 21646355
- ACAT2: CollecTRI, DoRothEA, ExTRI, NTNU.Curated, PAZAR, TRRUST; PMID 19478207, 22155889
- ACE: DoRothEA, ENCODE-distal, PAZAR
- ACOT13: DoRothEA, ENCODE-proximal, PAZAR, TFe
- ACOT7 (acyl-CoA thioesterase 7): DoRothEA, PAZAR, ReMap; PMID 21646355
- ACOX1: DoRothEA, ENCODE-proximal, PAZAR
- ACSL5: DoRothEA, ENCODE-proximal, PAZAR
- ACSM3: DoRothEA, ENCODE-distal, PAZAR
- ACY1 (aminoacylase 1): DoRothEA, ENCODE-proximal, PAZAR
- ADAMTS3: DoRothEA, ENCODE-distal, PAZAR
- ADD2: ENCODE-distal
- AFAP1L2 (actin filament associated protein 1 like 2): ENCODE-distal
- AFMID: DoRothEA, ENCODE-proximal, PAZAR
- AFP: CollecTRI, DoRothEA, DoRothEA-A, ExTRI, PAZAR, SIGNOR, TRRUST; PMID 15144905, 9792724
- AGMAT: ARACNe-GTEx, DoRothEA, ENCODE-proximal, PAZAR
- AGRN: DoRothEA, PAZAR; PMID 21646355
- AGT: CollecTRI, DoRothEA, ENCODE-proximal, ExTRI, GEREDB, PAZAR, ReMap; PMID 20684663, 21298017, 10574924
- AGXT (alanine--glyoxylate aminotransferase): ARACNe-GTEx, DoRothEA, ENCODE-proximal, HOCOMOCO, PAZAR
- AHCY: DoRothEA, ENCODE-proximal, PAZAR, ReMap
- AHSG: ARACNe-GTEx, DoRothEA, ENCODE-proximal, PAZAR
- AIG1: DoRothEA, ENCODE-distal, PAZAR, ReMap
- AJAP1: DoRothEA, PAZAR; PMID 21646355
- AJUBA: DoRothEA, ENCODE-proximal, PAZAR
- AKAP1: DoRothEA, ENCODE-proximal, PAZAR, ReMap
- AKAP14: ENCODE-distal
- AKR1C4: CollecTRI, DoRothEA, DoRothEA-A, GEREDB, HOCOMOCO, HTRI, HTRIdb, ORegAnno, PAZAR, SIGNOR, TFactS, TRRUST; PMID 11284743, 12220531, 2044952
- ALDH1A2: DoRothEA, ENCODE-distal, ReMap
- ALDH2: CollecTRI, DoRothEA, ExTRI, GEREDB, HOCOMOCO, PAZAR, ReMap; PMID 11811951, 9765594
- ALDOB: ARACNe-GTEx, CollecTRI, DoRothEA, DoRothEA-A, ExTRI, ORegAnno, PAZAR; PMID 15933209, 19252740
- ALG11: ENCODE-proximal
- AMBP: ARACNe-GTEx, CollecTRI, DoRothEA, GEREDB, PAZAR; PMID 15533056, 7533900, 9729465
- ANAPC5: DoRothEA, ENCODE-distal, PAZAR
- ANG: CollecTRI, DoRothEA, ENCODE-proximal, ExTRI, NTNU.Curated, PAZAR; PMID 10574924, 14672953, 15067378
- ANKRD30BL: DoRothEA, ENCODE-proximal, PAZAR
- ANKS4B (ankyrin repeat and sterile alpha motif domain containing 4B): ARACNe-GTEx, CollecTRI, DoRothEA, ENCODE-proximal, ExTRI, PAZAR; PMID 22589549
- ANXA9: DoRothEA, ENCODE-proximal, PAZAR
- APC2: DoRothEA, ENCODE-distal, PAZAR
- APOA1: ARACNe-GTEx, CollecTRI, DoRothEA, DoRothEA-A, ENCODE-proximal, ExTRI, IntAct, ORegAnno, PAZAR, TRRUST; PMID 22282358, 7615825, 7838720, 7961760, 8464705, 8626539, 9003181, 9357782
- APOA2: ARACNe-GTEx, CollecTRI, DoRothEA, DoRothEA-A, ExTRI, PAZAR, TRRUST; PMID 1639815, 8369280, 9880489
- APOA4: ARACNe-GTEx, CollecTRI, DoRothEA, DoRothEA-A, ENCODE-proximal, ExTRI, HOCOMOCO, JASPAR, ORegAnno, PAZAR; PMID 15583007, 15928313, 16338932, 17556588, 7984419, 8257717, 9366246
- APOA5: ARACNe-GTEx, CollecTRI, DoRothEA, ExTRI, NTNU.Curated, PAZAR; PMID 16051671
- APOB: CollecTRI, DoRothEA, DoRothEA-A, ENCODE-proximal, ExTRI, ORegAnno, PAZAR, TFactS, TRRUST; PMID 10859308, 11229886, 11244563, 15933209, 1639815, 8344962, 9921275
- APOC2: CollecTRI, DoRothEA, ENCODE-proximal, ExTRI, PAZAR; PMID 19252740, 9461615, 9651383
- APOC3: ARACNe-GTEx, CollecTRI, DoRothEA, DoRothEA-A, ENCODE-proximal, ExTRI, GEREDB, IntAct, NTNU.Curated, ORegAnno, PAZAR, TRRUST; PMID 11229886, 11802721, 11839757, 12454280, 12631740, 1312668, 1639815, 16584384 and 10 more
- APOL4: DoRothEA, ENCODE-distal, PAZAR
- APOM: CollecTRI, DoRothEA, ENCODE-proximal, ExTRI, PAZAR; PMID 20660599
- ARHGAP45: ENCODE-distal
- ARHGEF16: DoRothEA, PAZAR; PMID 21646355
- ARL4A (ARF like GTPase 4A): DoRothEA, ENCODE-distal, PAZAR
- ASAH2: CollecTRI, DoRothEA, ENCODE-distal, ExTRI, PAZAR; PMID 20803549
- ASGR1 (asialoglycoprotein receptor 1): DoRothEA, ENCODE-proximal, PAZAR
- ASGR2: DoRothEA, ENCODE-proximal, PAZAR
- ASH2L: DoRothEA, ENCODE-distal, PAZAR
- ASPSCR1: DoRothEA, ENCODE-distal, PAZAR
- ATP7B: DoRothEA, ENCODE-proximal, PAZAR, ReMap
- AURKA: DoRothEA, ENCODE-proximal, PAZAR
- AURKAIP1: DoRothEA, PAZAR; PMID 21646355
- B3GALT1: DoRothEA, ENCODE-proximal, PAZAR
- B3GALT6 (beta-1,3-galactosyltransferase 6): DoRothEA, PAZAR; PMID 21646355
- BCL2L1: DoRothEA, ENCODE-proximal, PAZAR
- BDH1: DoRothEA, ENCODE-proximal, PAZAR
- BIRC6: DoRothEA, ENCODE-distal, PAZAR
- BLCAP: DoRothEA, ENCODE-proximal, JASPAR, PAZAR
- BLOC1S5: DoRothEA, ENCODE-proximal, HOCOMOCO, JASPAR, PAZAR
- BPIFB2: DoRothEA, ENCODE-proximal, PAZAR
- BRCA1: DoRothEA, ENCODE-distal, PAZAR
- BSCL2: ENCODE-distal
- BUB1: DoRothEA, ENCODE-distal, PAZAR
- C1GALT1: DoRothEA, ENCODE-proximal, PAZAR
- C1orf159: DoRothEA, PAZAR; PMID 21646355
- C1orf174 (chromosome 1 open reading frame 174): DoRothEA, PAZAR; PMID 21646355
- C1QTNF5: CollecTRI, DoRothEA, DoRothEA-A, ExTRI, HTRI, HTRIdb, SIGNOR, TRRUST; PMID 20621834
- C2: DoRothEA, ENCODE-proximal, PAZAR
- C3: CollecTRI, DoRothEA, ENCODE-proximal, ExTRI, IntAct, NTNU.Curated, PAZAR; PMID 23628799
- CA5A: DoRothEA, ENCODE-proximal, PAZAR
- CA8: ENCODE-distal
- CALML6: DoRothEA, PAZAR; PMID 21646355
- CAMTA1: DoRothEA, PAZAR; PMID 21646355
- CARHSP1: DoRothEA, ENCODE-proximal, PAZAR
- CARS1 (cysteinyl-tRNA synthetase 1): DoRothEA, ENCODE-distal, PAZAR
- CBLN3 (cerebellin 3 precursor): DoRothEA, ENCODE-proximal, PAZAR
- CBY3: DoRothEA, ENCODE-proximal, PAZAR
- CCDC142: DoRothEA, ENCODE-proximal, PAZAR
- CCDC27: DoRothEA, PAZAR; PMID 21646355
- CCDC6: ENCODE-distal
- CCL16: DoRothEA, ENCODE-proximal, HOCOMOCO, PAZAR
- CCL20: DoRothEA, ENCODE-proximal, PAZAR
- CCN2: CollecTRI, DoRothEA, ENCODE-proximal, ExTRI, PAZAR; PMID 20571031
- CCNL2: DoRothEA, PAZAR; PMID 21646355
- CCR6: DoRothEA, ENCODE-proximal, PAZAR
- CD2BP2: DoRothEA, ENCODE-proximal, HOCOMOCO, JASPAR, PAZAR
- CD7 (CD7 molecule): DoRothEA, ENCODE-distal, PAZAR
- CD70: ENCODE-distal
- CDC42BPA: DoRothEA, ENCODE-distal, PAZAR
- CDK11A: DoRothEA, PAZAR; PMID 21646355
- CDK3: DoRothEA, ENCODE-proximal, PAZAR
- CDKN1A (cyclin dependent kinase inhibitor 1A): CollecTRI, DoRothEA, ExTRI, NTNU.Curated, PAZAR, TFe, TRRUST; PMID 17885207
- CDS2 (CDP-diacylglycerol synthase 2): DoRothEA, ENCODE-distal, PAZAR
- CEACAM1: CollecTRI, DoRothEA, PAZAR, TRRUST; PMID 8055923
- CEBPA: CollecTRI, DoRothEA, DoRothEA-A, HTRI, HTRIdb, PAZAR; PMID 19074951
- CENPS: DoRothEA, PAZAR; PMID 21646355
- CES1: DoRothEA, ENCODE-proximal, PAZAR
- CFAP161: ENCODE-distal
- CFAP74 (cilia and flagella associated protein 74): DoRothEA, PAZAR; PMID 21646355
- CFB: CollecTRI, DoRothEA, ENCODE-proximal, ExTRI, NTNU.Curated, PAZAR; PMID 8939972
- CHD2: DoRothEA, ENCODE-distal, PAZAR, ReMap
- CHD5 (chromodomain helicase DNA binding protein 5): DoRothEA, HOCOMOCO, JASPAR, PAZAR; PMID 21646355
- CHST13: DoRothEA, ENCODE-proximal, HOCOMOCO, JASPAR, PAZAR
- CIDEB: ENCODE-proximal
- CLASP1: DoRothEA, ENCODE-distal, ENCODE-proximal, PAZAR, ReMap
- CLASP2: DoRothEA, ENCODE-distal, PAZAR
- CLDN14 (claudin 14): DoRothEA, ENCODE-proximal, PAZAR
- CLIC1 (CLIC family member 1): DoRothEA, ENCODE-proximal, PAZAR
- CLSTN1: DoRothEA, PAZAR; PMID 21646355
- CLTC (clathrin heavy chain): DoRothEA, ENCODE-distal, PAZAR
- CMBL: ENCODE-distal
- CNNM3: DoRothEA, ENCODE-proximal, PAZAR
- CNOT1: DoRothEA, ENCODE-distal, PAZAR
- CNST: DoRothEA, ENCODE-distal, PAZAR
- CPED1: ENCODE-distal
- CPPED1: DoRothEA, ENCODE-proximal, PAZAR
- CSAG1 (chondrosarcoma associated gene 1): ENCODE-distal
- CST3: DoRothEA, ENCODE-proximal, PAZAR
- CSTF1: ENCODE-proximal
- CTAG2: ENCODE-distal
- CTCFL: DoRothEA, ENCODE-distal, PAZAR
- CTDSP1: DoRothEA, ENCODE-proximal, PAZAR
- CTNNBIP1 (catenin beta interacting protein 1): CollecTRI, DoRothEA, ExTRI, PAZAR; PMID 14613891, 21646355
- CTSA: ENCODE-proximal
- CTSH (cathepsin H): DoRothEA, ENCODE-distal, PAZAR
- CX3CL1: DoRothEA, ENCODE-proximal, PAZAR
- CXADR: DoRothEA, ENCODE-distal, PAZAR
- CYP27A1: CollecTRI, DoRothEA, ENCODE-proximal, ExTRI, GEREDB, PAZAR, SIGNOR, TRRUST; PMID 11867220, 12957378
- CYP2B6: ARACNe-GTEx, CollecTRI, DoRothEA, ExTRI, GEREDB, PAZAR, TRRUST; PMID 16540586, 18666237, 19467232, 8751713
- CYP2C8: ARACNe-GTEx, CollecTRI, DoRothEA, DoRothEA-A, ExTRI, HOCOMOCO, HTRI, HTRIdb, JASPAR, PAZAR, TFe, TRRUST; PMID 15933212, 20086032
- CYP2C9: ARACNe-GTEx, CollecTRI, DoRothEA, DoRothEA-A, ExTRI, HTRI, HTRIdb, JASPAR, NTNU.Curated, PAZAR, TRRUST; PMID 15919766, 16540586, 16882880, 18552123, 20086032, 21292004, 24960263, 7794915
- CYP2D6: CollecTRI, DoRothEA, DoRothEA-A, ExTRI, HOCOMOCO, PAZAR, TRRUST; PMID 11752221, 1324931, 24318876, 8810289
- CYP3A4: ARACNe-GTEx, CollecTRI, DoRothEA, DoRothEA-A, ExTRI, HTRI, HTRIdb, NTNU.Curated, ORegAnno, PAZAR, TRRUST; PMID 12514743, 14742674, 15698577, 16455805, 17344340, 17764444, 19077665, 19934400 and 2 more
- CYP7A1: CollecTRI, DoRothEA, DoRothEA-A, ExTRI, GEREDB, HTRI, HTRIdb, IntAct, NTNU.Curated, ORegAnno, PAZAR, TRRUST; PMID 10627496, 11402042, 15322103, 15331348, 15933209, 16049268, 16323215, 16488887 and 10 more
- CYP8B1: CollecTRI, DoRothEA, DoRothEA-A, ExTRI, IntAct, NTNU.Curated, ORegAnno, PAZAR; PMID 11535594, 12069850, 15322103, 15539409, 15550563, 15933209, 16264197
- DCAF11: ENCODE-proximal
- DENND1C: DoRothEA, ENCODE-distal, HOCOMOCO, PAZAR
- DHRS1: DoRothEA, ENCODE-proximal, PAZAR
- DHRS2: DoRothEA, ENCODE-proximal, PAZAR
- DHRS3 (dehydrogenase/reductase 3): DoRothEA, ENCODE-proximal, PAZAR, ReMap
- DIDO1: DoRothEA, ENCODE-proximal, PAZAR
- DLGAP4: DoRothEA, ENCODE-proximal, PAZAR, ReMap
- DLK1 (delta like non-canonical Notch ligand 1): DoRothEA, ENCODE-distal, PAZAR
- DNAH14 (dynein axonemal heavy chain 14): DoRothEA, ENCODE-distal, PAZAR
- DNAJC11: DoRothEA, PAZAR; PMID 21646355
- DSCR4: ENCODE-distal
- DSCR8: ENCODE-distal
- DVL1: DoRothEA, PAZAR; PMID 21646355
- DYNC1H1: ENCODE-distal
- EBI3: DoRothEA, ENCODE-distal, PAZAR
- EEF1B2: DoRothEA, ENCODE-proximal, PAZAR
- EFNA1: DoRothEA, ENCODE-proximal, PAZAR
- EGLN3: DoRothEA, ENCODE-distal, PAZAR, ReMap
- EIF3B: ENCODE-distal
- EIF6: ENCODE-proximal
- EMC9: DoRothEA, ENCODE-proximal, PAZAR
- ENO1: DoRothEA, PAZAR; PMID 21646355
- EPB41: DoRothEA, ENCODE-distal, PAZAR
- EPB41L2: DoRothEA, ENCODE-distal, PAZAR, ReMap
- EPHX2: DoRothEA, ENCODE-proximal, PAZAR, TFe
- EPO: CollecTRI, DoRothEA, DoRothEA-A, ExTRI, HTRI, HTRIdb, NTNU.Curated, PAZAR; PMID 14741200, 21988864, 7891708, 9027736, 9371982, 9510530
- EPS8L2: DoRothEA, ENCODE-proximal, PAZAR
- EPS8L3: ARACNe-GTEx, DoRothEA, ENCODE-proximal, PAZAR
- ERBB2: CollecTRI, DoRothEA, ENCODE-proximal, ExTRI, HOCOMOCO, PAZAR; PMID 10915780, 17914096
- ERBB3 (erb-b2 receptor tyrosine kinase 3): DoRothEA, ENCODE-proximal, PAZAR
- ERRFI1: DoRothEA, PAZAR; PMID 21646355
- ESPN: DoRothEA, PAZAR; PMID 21646355
- ETV4: DoRothEA, ENCODE-proximal, PAZAR, ReMap
- EZH2 (enhancer of zeste 2 polycomb repressive complex 2 subunit): DoRothEA, ENCODE-distal, PAZAR
- F10: CollecTRI, DoRothEA, DoRothEA-A, ENCODE-proximal, HOCOMOCO, JASPAR, ORegAnno, PAZAR; PMID 11159521, 1313796, 8567696
- F2: CollecTRI, DoRothEA, DoRothEA-A, ExTRI, GEREDB, PAZAR, TFactS; PMID 12911579, 24038112
- F7: CollecTRI, DoRothEA, ExTRI, NTNU.Curated, PAZAR; PMID 7559437, 8978290
- F9: ARACNe-GTEx, DoRothEA, PAZAR; PMID 1631121, 8562402
- FAAP20: DoRothEA, PAZAR; PMID 21646355
- FABP1 (fatty acid binding protein 1): ARACNe-GTEx, CollecTRI, DoRothEA, ENCODE-proximal, ExTRI, PAZAR; PMID 23318274
- FABP2: ARACNe-GTEx, CollecTRI, DoRothEA, DoRothEA-A, HOCOMOCO, HTRI, HTRIdb, JASPAR, TRRUST; PMID 17343826
- FAXDC2: DoRothEA, ENCODE-distal, PAZAR
- FBXO31: DoRothEA, ENCODE-proximal, PAZAR
- FDFT1: DoRothEA, ENCODE-distal, HOCOMOCO, JASPAR, PAZAR
- FGD5: DoRothEA, ENCODE-distal, PAZAR
- FGFR2: DoRothEA, ENCODE-distal, PAZAR
- FMO1: DoRothEA, PAZAR; PMID 11723251
- FOXA1: ARACNe-GTEx, DoRothEA, ENCODE-proximal, PAZAR
- FTH1: DoRothEA, ENCODE-proximal, PAZAR
- FUT5: DoRothEA, ENCODE-proximal, PAZAR
- FZD2: DoRothEA, ENCODE-distal, PAZAR
- FZD5 (frizzled class receptor 5): DoRothEA, ENCODE-proximal, PAZAR
- G6PC1: ARACNe-GTEx, CollecTRI, DoRothEA, DoRothEA-A, ENCODE-proximal, ExTRI, KEGG, ORegAnno, PAZAR, SIGNOR; PMID 11864989, 12651943, 12915406, 14722127, 15388792, 15591035, 15702243, 15933209 and 5 more
- GABRD: DoRothEA, PAZAR; PMID 21646355
- GAGE1: ENCODE-distal
- GAGE12F (G antigen 12F): ENCODE-distal
- GAGE2C: ENCODE-distal
- GAGE2D: ENCODE-distal
- GAGE4: ENCODE-distal
- GATA1: ENCODE-distal
- GCK: CollecTRI, DoRothEA, ExTRI, HOCOMOCO, JASPAR, NTNU.Curated, TRRUST; PMID 14612449, 18805788, 19740748
- GDF15: DoRothEA, ENCODE-proximal, PAZAR, ReMap
- GDI2 (GDP dissociation inhibitor 2): DoRothEA, ENCODE-proximal, PAZAR
- GFER: CollecTRI, DoRothEA, DoRothEA-A, HTRI, HTRIdb, JASPAR, PAZAR, SIGNOR, TRRUST; PMID 18513187
- GFM2: ENCODE-distal
- GH1: CollecTRI, DoRothEA, DoRothEA-A, ExTRI, HTRI, HTRIdb, TRRUST; PMID 10674400, 10803577, 16584384, 17991764
- GIPC2: ARACNe-GTEx, DoRothEA, ENCODE-proximal, JASPAR, PAZAR
- GMPR2: DoRothEA, ENCODE-proximal, PAZAR
- GMPS: ENCODE-distal
- GNB1: DoRothEA, PAZAR; PMID 21646355
- GNG4: DoRothEA, ENCODE-proximal, JASPAR, PAZAR
- GOLPH3L: DoRothEA, ENCODE-distal, PAZAR
- GPR153: DoRothEA, PAZAR; PMID 21646355
- GPR157: DoRothEA, PAZAR; PMID 21646355
- GPR39: CollecTRI, DoRothEA, GEREDB, PAZAR, TRRUST; PMID 17488974, 19213833
- GPRC5C: DoRothEA, ENCODE-proximal, PAZAR, ReMap
- GPT: DoRothEA, ENCODE-proximal, PAZAR
- GTF2H2: ENCODE-distal
- GTPBP2: DoRothEA, ENCODE-distal, PAZAR
- GTSF1: ENCODE-distal
- GUCY2C: CollecTRI, DoRothEA, DoRothEA-A, ExTRI, IntAct, PAZAR; PMID 10070050
- H1-1 (H1.1 linker histone, cluster member): ENCODE-distal
- H1-3: ENCODE-distal
- H1-4: ENCODE-distal
- H1-6: ENCODE-distal
- H2AC1 (H2A clustered histone 1): ENCODE-distal
- H2AC6: ENCODE-distal
- H2AC8: ENCODE-distal
- H2BC18: ENCODE-distal
- H2BC21: ENCODE-distal
- H2BC5: ENCODE-distal
- H2BC6: ENCODE-distal
- H2BC9: DoRothEA, ENCODE-distal, PAZAR
- H3C3 (H3 clustered histone 3): DoRothEA, ENCODE-distal, PAZAR
- H4C9: DoRothEA, ENCODE-distal, PAZAR
- H6PD: DoRothEA, PAZAR; PMID 21646355
- HAAO: DoRothEA, ENCODE-proximal, HOCOMOCO, JASPAR, PAZAR
- HADHA (hydroxyacyl-CoA dehydrogenase trifunctional multienzyme complex subunit alpha): DoRothEA, ENCODE-proximal, PAZAR
- HADHB: DoRothEA, ENCODE-proximal, PAZAR
- HBA1 (hemoglobin subunit alpha 1): ENCODE-distal
- HBZ: ENCODE-distal
- HCFC1: DoRothEA, ENCODE-distal, PAZAR
- HDAC1: DoRothEA, ENCODE-distal, PAZAR
- HEMGN: ENCODE-distal
- HEPH: ENCODE-distal
- HES4: DoRothEA, PAZAR; PMID 21646355
- HGD: ARACNe-GTEx, DoRothEA, ENCODE-proximal, PAZAR
- HK1: ENCODE-distal
- HNF1A: ARACNe-GTEx, CollecTRI, DoRothEA, DoRothEA-A, ENCODE-proximal, ExTRI, GEREDB, HOCOMOCO, KEGG, NTNU.Curated, PAZAR, ReMap, TFactS, TRRUST; PMID 10331424, 11085951, 11145965, 11717395, 12601360, 16670373, 1734282, 20850486 and 10 more
- HNMT: DoRothEA, ENCODE-proximal, HOCOMOCO, PAZAR
- HNRNPA3: DoRothEA, ENCODE-distal, PAZAR
- HNRNPR (heterogeneous nuclear ribonucleoprotein R): DoRothEA, ENCODE-distal, PAZAR
- HOXB9: ENCODE-distal
- HP: CollecTRI, DoRothEA, ENCODE-proximal, ExTRI, PAZAR; PMID 19088433
- HPR: ENCODE-proximal
- HSPD1 (heat shock protein family D (Hsp60) member 1): DoRothEA, ENCODE-proximal, PAZAR
- HSPE1: DoRothEA, ENCODE-proximal, PAZAR
- ICAM2: DoRothEA, ENCODE-distal, PAZAR
- ICAM4: ENCODE-distal
- ICAM5: ENCODE-distal
- ID1: DoRothEA, ENCODE-proximal, PAZAR
- IL1RN: DoRothEA, ENCODE-proximal, PAZAR
- IL2RG: ENCODE-distal
- INHBE: DoRothEA, ENCODE-proximal, HOCOMOCO, PAZAR
- IPO5: DoRothEA, ENCODE-distal, PAZAR
- IRF2BP2: DoRothEA, ENCODE-proximal, PAZAR
